Reaction: H2O + Carbobenzoxy-Gly-Gly-Phe <-> Phenylalanine + Carbobenzoxy-Gly-Gly (SABIO-RK)
MetaNetX Reaction: MNXR130653

Bos taurus: carboxypeptidase A (EC 3.4.17.1).
  Carbobenzoxy-Gly-Gly-Phe + H2O => Phenylalanine + Carbobenzoxy-Gly-Gly; rate law Michaelis-Menten; pH 7.5, 25 °C; kcat 131 ± 3 s^-1, kcat/Km(Carbobenzoxy-Gly-Gly-Phe) 7.62e+05 M^-1 s^-1, Km(Carbobenzoxy-Gly-Gly-Phe) 0.000172 ± 1.2e-05 M
Helicoverpa armigera: carboxypeptidase A (EC 3.4.17.1).
  Carbobenzoxy-Gly-Gly-Phe + H2O => Carbobenzoxy-Gly-Gly + Phenylalanine; rate law Michaelis-Menten; recombinant; pH 8, 25 °C; kcat 35.6 ± 1.8 s^-1, Km(Carbobenzoxy-Gly-Gly-Phe) 0.000506 ± 3.1e-05 M, kcat/Km(Carbobenzoxy-Gly-Gly-Phe) 7.04e+04 M^-1 s^-1
Homo sapiens: carboxypeptidase A2 (EC 3.4.17.15).
  Carbobenzoxy-Gly-Gly-Phe + H2O => Carbobenzoxy-Gly-Gly + Phenylalanine; rate law Michaelis-Menten; recombinant; pH 7.5, 25 °C; kcat 58.3 ± 2.4 s^-1, kcat/Km(Carbobenzoxy-Gly-Gly-Phe) 15.7 M^-1 s^-1, Km(Carbobenzoxy-Gly-Gly-Phe) 0.000372 ± 3e-05 M
  Carbobenzoxy-Gly-Gly-Phe + H2O => Carbobenzoxy-Gly-Gly + Phenylalanine; rate law Michaelis-Menten; recombinant; pH 8, 25 °C; kcat/Km(Carbobenzoxy-Gly-Gly-Phe) 1.57e+05 M^-1 s^-1, Km(Carbobenzoxy-Gly-Gly-Phe) 0.000372 ± 3e-05 M, kcat 58.3 ± 2.4 s^-1
Rattus norvegicus: carboxypeptidase A (EC 3.4.17.1), Cpa1 (P00731). Source: A novel rat carboxypeptidase, CPA2: characterization, molecular cloning, and evolutionary implications on substrate specificity in the carboxypeptidase gene family (PMID 3182871).
  H2O + Carbobenzoxy-Gly-Gly-Phe => Phenylalanine + Carbobenzoxy-Gly-Gly; tissue pancreas; rate law Michaelis-Menten; pH 7.5, 25 °C; kcat/Km(Carbobenzoxy-Gly-Gly-Phe) 1.6e+06 M^-1 s^-1, Km(Carbobenzoxy-Gly-Gly-Phe) 3.46e-05 ± 5.6e-06 M, kcat 57.4 ± 3 s^-1
Rattus norvegicus: carboxypeptidase A2 (EC 3.4.17.15), Cpa2 (P19222). Source: A novel rat carboxypeptidase, CPA2: characterization, molecular cloning, and evolutionary implications on substrate specificity in the carboxypeptidase gene family (PMID 3182871).
  Carbobenzoxy-Gly-Gly-Phe + H2O => Phenylalanine + Carbobenzoxy-Gly-Gly; tissue pancreas; rate law Michaelis-Menten; pH 7.5, 25 °C; kcat 96.9 ± 3.8 s^-1, Km(Carbobenzoxy-Gly-Gly-Phe) 0.000314 ± 2.9e-05 M, kcat/Km(Carbobenzoxy-Gly-Gly-Phe) 3.1e+05 M^-1 s^-1
Also curated for: Bos taurus EC 3.4.17.1 carboxypeptidase A (PMID 3182871); Helicoverpa armigera EC 3.4.17.1 carboxypeptidase A (PMID 12846836); Homo sapiens EC 3.4.17.15 carboxypeptidase A2 (PMID 12846836); Homo sapiens EC 3.4.17.15 carboxypeptidase A2 (PMID 9450539).